Pathway figure: Mechanism research and treatment progress of NAD pathway related molecules in tumor immune microenvironment
Paper: Mechanism research and treatment progress of NAD pathway related molecules in tumor immune microenvironment. QinChen Xu, et al. Cancer Cell Int. 2022;22:242. PMC9338646, F5

Caption: New types of therapy. A Microparticle MP can deliver NAMPT inhibitor GMX1778 to glioma cells in A directional manner and control its release amount to resist tumor by up-regulating PD-L1 expression, inhibiting m2-type macrophage generation, and collecting CD4 + and CD8 + T cells. B Encapsulation of exosomes protects siRNA from degradation, and modification of E3 aptamer can be directed to prostate cancer cells, and siRNA plays an anti-tumor role by silencing SIRT-6. C After the hybrid nanoparticles of silicon carbide (LSC) coated by lipid membrane enter the cell, LCS directionally binds to mitochondria and generates ROS under infrared light. ROS oxidizes NADH to NAD + and reduces ATP production, inhibiting p-glycoprotein (P-GP) from excreting chemotherapeutic drugs out of the cell, thus improving tumor drug resistance
